MNXR119606: reaction in the MetaNetX namespace

Reaction: CO2 (MNXM13) + 3-(2-hydroxyphenyl)-1-phenylpentane-1,4-dione (MNXM148641) = 2-hydroxychalcone (MNXM148625) + H(+) (MNXM1) + pyruvate (MNXM23)
Mass and charge balanced.
Compounds:
- CO2 (MNXM13; chebi:16526), CO2, charge 0, SMILES O=C=O
- 3-(2-hydroxyphenyl)-1-phenylpentane-1,4-dione (MNXM148641; metacycM:CPD-17003), C17H16O3, charge 0, SMILES CC(=O)[C@H](CC(=O)C1=CC=CC=C1)C1=C(O)C=CC=C1
- 2-hydroxychalcone (MNXM148625; metacycM:CPD-16998), C15H12O2, charge 0, SMILES O=C(/C=C/C1=C(O)C=CC=C1)C1=CC=CC=C1
- H(+) (MNXM1; mnx:PROTON), H, charge 1, SMILES [H+]
- pyruvate (MNXM23; chebi:15361), C3H3O3, charge -1, SMILES CC(=O)C(=O)[O-]
EC numbers: 2.2.1

The same reaction in each source database:
- MetaCyc RXN-15773: pyruvate + 2-hydroxychalcone + H+ = 3-(2-hydroxyphenyl)-1-phenylpentane-1,4-dione + CO2
- ModelSEED rxn42825: Pyruvate + H+ + (E)-3-(2-hydroxyphenyl)-1-phenylprop-2-en-1-one = CO2 + 3-(2-hydroxyphenyl)-1-phenylpentane-1,4-dione
